NID1
Organism: Homo sapiens
Protein name: Nidogen-1

Receptors in cell-cell communication lists:
- PTPRF (Receptor-type tyrosine-protein phosphatase F): listed by Baccin 2019 (via LIANA), CellTalkDB, Cellinker (via LIANA), ConnectomeDB2025, EMBRACE (via LIANA), LIANA consensus, LRdb, NicheNet v1, NicheNet v2, OmniPath ligrecextra, Ramilowski 2015, Raredon 2019, connectomeDB2020, iTALK; secreted ligand; literature supported; stimulation; Matrix (assorted); PMID 9647658
- ITGAV (Integrin alpha-V): listed by CellTalkDB, Cellinker (via LIANA), ConnectomeDB2025, EMBRACE (via LIANA), LIANA consensus, LRdb, NicheNet v1, NicheNet v2, OmniPath ligrecextra, Ramilowski 2015, connectomeDB2020, iTALK; secreted ligand; literature supported; predicted; PMID 9686320, 7797588
- ITGB3 (Integrin beta-3): listed by CellTalkDB, Cellinker (via LIANA), ConnectomeDB2025, EMBRACE (via LIANA), LIANA consensus, LRdb, NicheNet v1, NicheNet v2, OmniPath ligrecextra, Ramilowski 2015, connectomeDB2020, iTALK; secreted ligand; literature supported; predicted; PMID 8831898, 9686320, 7797588
- COL13A1 (Collagen alpha-1(XIII) chain): listed by Baccin 2019 (via LIANA), CellTalkDB, EMBRACE (via LIANA), LRdb, NicheNet v2, OmniPath ligrecextra, Ramilowski 2015, connectomeDB2020, iTALK; secreted ligand; literature supported; PMID 11956183
- ITGA3 (Integrin alpha-3): listed by CellTalkDB, ConnectomeDB2025, EMBRACE (via LIANA), LIANA consensus, LRdb, NicheNet v2, OmniPath ligrecextra, Ramilowski 2015, iTALK; inferred from the human pair; putative; PMID 32196115, 1527019
- ITGB1 (Integrin beta-1): listed by CellTalkDB, ConnectomeDB2025, EMBRACE (via LIANA), LIANA consensus, LRdb, NicheNet v2, OmniPath ligrecextra, Ramilowski 2015, iTALK; inferred from the human pair; putative; PMID 32196115, 1527019
- A0A2R8YGI3: listed by OmniPath ligrecextra; PMID 11956183
- H3BM21: listed by OmniPath ligrecextra
- ITGAV+ITGB3: listed by ICELLNET v2; Cell adhesion; PMID 9686320
- NCR2 (Natural cytotoxicity triggering receptor 2): listed by ConnectomeDB2025; PMID 30228939
- NOTCH1 (Neurogenic locus notch homolog protein 1): listed by NicheNet v1; predicted
- NOTCH2 (Neurogenic locus notch homolog protein 2): listed by NicheNet v1; predicted
- NOTCH3 (Neurogenic locus notch homolog protein 3): listed by NicheNet v1; predicted